Satellite: IGF1R
Organism: Homo sapiens
SIGNOR pathway: SIGNOR-ScIGF1R

Insulin growth factor 1 (IGF1) plays an important role in modulating muscle regeneration. The stimulation of muscle growth through the activation of AKT/mTOR pathway has been well established and IGF1 is one important environmental stimulus that can enhance such a mechanism. IGF1 binds to its receptor and activates an intracellular cascade through the AKT pathway, leading to muscle cell growth.

Causal relations, from stimulus to outcome:
1. IGF1 (Insulin-like growth factor 1) up-regulates IGF1R by binding.
  Evidence (PMID 19029956; Homo sapiens): At the cellular level, the ligands IGF1, IGF2 and insulin bind to various members of the insulin receptor (IR) - IGF1 receptor (IGF1R) family.
2. IGF1 up-regulates the activity of IGF1R by binding.
  Evidence (PMID 21798082; Homo sapiens): Binding of IGF1 to its receptor leads to activation of its intrinsic tyrosine kinase and autophosphorylation, thus generating docking sites for insulin receptor substrate (IRS), which is also phosphorylated by the IGF1 receptor.
3. IGF1R (Insulin-like growth factor 1 receptor) up-regulates IGF1R by phosphorylation at Tyr973 (RLGNGVLyASVNPEY), Tyr1165 (RDIYETDyYRKGGKG).
  Evidence (PMID 7493944; in vitro): The insulin-like growth factor type I (IGF-I) receptor can become tyrosine phosphorylated and enzymatically activated either in response to ligand or because of the activity of the Src tyrosine kinase. We mapped the sites of IGF-I receptor autophosphorylation to peptides representing three different receptor domains: tyrosines 943 and 950 in the juxtamembrane region; tyrosines 1131, 1135, and 1136 within the kinase domain; and tyrosine 1316 in the carboxyl-terminal domain.
  Evidence (PMID 7493944; Homo sapiens): Insulin and insulin-like growth factor (IGF-I) receptors are heterotetrameric proteins consisting of two alpha-and two beta-subunits and members of the transmembrane tyrosine kinase receptors. Specific ligand binding to the receptor triggers a cascade of intracellular events, which begins with autophosphorylation of several tyrosine residues of the beta-subunit of the receptor.
4. IGF1R up-regulates the activity of IGF1R by phosphorylation at Tyr1161 (FGMTRDIyETDYYRK), Tyr1166 (DIYETDYyRKGGKGL), Tyr980 (YASVNPEyFSAADVY), Tyr1346 (SFDERQPyAHMNGGR).
  Evidence (PMID 8940173; in vitro): The insulin-like growth factor type I (IGF-I) receptor can become tyrosine phosphorylated and enzymatically activated either in response to ligand or because of the activity of the Src tyrosine kinaseWe mapped the sites of IGF-I receptor autophosphorylation to peptides representing three different receptor domains: tyrosines 943 and 950 in the juxtamembrane region; tyrosines 1131, 1135, and 1136 within the kinase domain; and tyrosine 1316 in the carboxyl-terminal domain.
  Evidence (PMID 7493944; Homo sapiens): Insulin and insulin-like growth factor (igf-i) receptors are heterotetrameric proteins consisting of two alpha-and two beta-subunits and members of the transmembrane tyrosine kinase receptors. Specific ligand binding to the receptor triggers a cascade of intracellular events, which begins with autophosphorylation of several tyrosine residues of the beta-subunit of the receptor.
  Evidence (PMID 7493944; in vitro): The insulin-like growth factor type I (IGF-I) receptor can become tyrosine phosphorylated and enzymatically activated either in response to ligand or because of the activity of the Src tyrosine kinase. We mapped the sites of IGF-I receptor autophosphorylation to peptides representing three different receptor domains: tyrosines 943 and 950 in the juxtamembrane region; tyrosines 1131, 1135, and 1136 within the kinase domain; and tyrosine 1316 in the carboxyl-terminal domain.
5. IGF1R up-regulates IRS1 by phosphorylation at Tyr941 (EETGTEEyMKMDLGP), Tyr896 (EPKSPGEyVNIEFGS), Tyr465 (GEEELSNyICMGGKG), Tyr632 (GRKGSGDyMPMSPKS), Tyr1179 (GLENGLNyIDLDLVK), Tyr989 (VPSSRGDyMTMQMSC), Tyr1229 (SSEDLSAyASISFQK), Tyr612 (TLHTDDGyMPMSPGV).
  Evidence (PMID 17827393; Homo sapiens): Furthermore, IGF-1 stimulates tyrosine phosphorylation of insulin receptor substrate-1 (IRS-1) and IRS-2 and their association with the p85 subunit of phosphoinositide-3 kinase (PI3K).
  Evidence (PMID 15829723; Homo sapiens, skeletal muscle): IGF-I binding to its receptor activates the kinase activity of the receptor, which then recruits the insulin response substrate-1, causing activation of phosphatidyl-inositol-3 kinase (PI3K) to phosphorylate Akt.
  Evidence (PMID 21798082; Homo sapiens): Binding of IGF1 to its receptor leads to activation of its intrinsic tyrosine kinase and autophosphorylation, thus generating docking sites for insulin receptor substrate (IRS), which is also phosphorylated by the IGF1 receptor.
6. IGF1R up-regulates the activity of AKT (protein family) (indirect).
  Evidence (PMID 11715022; Mus musculus, C2C12 cell): we show that IGF-1 unexpectedly acts via Akt to antagonize calcineurin signalling during myotube hypertrophy.
7. IGF1R up-regulates PI3K (complex) by binding.
  Evidence (PMID 18595745; Homo sapiens): Igf-1 activated both the pi3k and the extracellular signal-regulated kinase [?] (erk [?]) Pathways as evidenced by phosphorylation of either akt or erk1 [?]/2 (respectively)
8. IRS1 (Insulin receptor substrate 1) up-regulates the activity of PI3K (complex) by binding.
  Evidence (PMID 20966354; Homo sapiens): Irs proteins are capable of both regulating and activating pi3k, depending on the cell of origin.
  Evidence (PMID 21798082; Rattus norvegicus, skeletal muscle): Phosphorylated irs then acts as docking site to recruit and activate phosphatidylinositol-3-kinase (pi3k) which phosphorylates membrane phospholipids, generating phosphoinositide-3,4,5-triphosphate (pip3) from phosphoinositide-4,5-biphosphate (pip2).
9. PI3K (complex: PIK3R1, PIK3CA) up-regulates the activity of AKT (protein family) (indirect).
  Evidence (PMID 19573809; Homo sapiens, breast cancer cell): However, here we show through phosphoprotein profiling and functional genomic studies that many PIK3CA mutant cancer cell lines and human breast tumors exhibit only minimal AKT activation and a diminished reliance on AKT for anchorage-independent growth
  Evidence (PMID 12167717; Homo sapiens): PKB induction requires phosphorylation of two critical residues, threonine 308 in the activation loop and serine 473 near the carboxyl terminus. Membrane localization of PKB was found to be a primary determinant of serine 473 phosphorylation. PI3K activity was equally important for promoting phosphorylation of serine 473,
10. PI3K (complex) up-regulates the activity of AKT (protein family) by phosphorylation.
  Evidence (PMID 15526160; Homo sapiens): C-Kit promotes survival via PI3-kinase-dependent activation of Akt and phosphorylation of Bad, a pro-apoptotic molecule, at S136 in vivo.
11. PI3K (complex) down-regulates the activity of IRS1 (indirect).
  Evidence (PMID 11160134; Homo sapiens): Ly294002 or wortmannin were used to determine whether pi 3-kinasedependent pathways mediate ser307 phosphorylation during insulin/igf-1 or TNF-alpha Stimulation. As expected, the pi-3 kinase inhibitors ly294002 or wortmannin inhibited activation of pkb/akt in insulin or igf-1 stimulated 3t3-l1 preadipocytes, but were without effect on erk1/2. these results suggest that elements of the pi 3-kinase cascade mediate insulin/igf-1stimulated phosphorylation of ser307
12. AKT (protein family: AKT1, AKT2, AKT3) down-regulates the activity of FOXO1 by phosphorylation at Thr24 (LPRPRSCtWPLPRPE), Ser319 (TFRPRTSsNASTISG), Ser256 (SPRRRAAsMDNNSKF).
  Evidence (PMID 21440011; Homo sapiens): Phosphorylation of FoxOs by Akt inhibits transcriptional functions of FoxOs and contributes to cell survival, growth and proliferation.The PI3K/Akt signaling regulates cell proliferation and survival in part by phosphorylating FoxOs to promote their interaction with 14-3-3 protein that results in nuclear exclusion and eventual ubiquitin proteasome pathway (UPP)-dependent degradation of FoxOs
  Evidence (PMID 21798082; Homo sapiens): Akt inactivates protein degradation by phosphorylating and thus repressing the transcription factors of the foxo family, and stimulates protein synthesis via the mammalian target of rapamycin (mtor) and glycogen synthase kinase 3b (gsk3b).
  Evidence (PMID 18423396; Mus musculus, MEF cell): Akt1/PKBalpha was found to be the major regulator of phosphorylation and nuclear export of FoxO1, whose presence in the nucleus strongly attenuates adipocyte differentiation
  Evidence (PMID 10377430; in vitro, CV-1 cell): Here we show that the activation of phosphatidylinositol 3 (PI3) kinase by extracellular growth factors induces phosphorylation, nuclear export, and transcriptional inactivation of FKHR1, a member of the FKHR subclass of the forkhead family of transcription factors. Protein kinase B (PKB)/Akt, a key mediator of PI3 kinase signal transduction, phosphorylated recombinant FKHR1 in vitro at threonine-24 and serine-253. Mutants FKHR1(T24A), FKHR1(S253A), and FKHR1(T24A/S253A) were resistant to both PKB/Akt-mediated phosphorylation and PI3 kinase-stimulated nuclear export.
  Evidence (PMID 11237865; Homo sapiens): The transcription factor, forkhead in rhabdomyosarcoma (fkhr), is phosphorylated at three amino acid residues (thr-24, ser-256 and ser-319) by protein kinase b (pkb)alpha.Fkhr (forkhead in rhabdomyosarcoma), afx (all1 fused gene from chromosome x) and fkhrl1 (fkhr-like 1) are phosphorylated directly by pkb in cells, preventing them from stimulating gene transcription and leading to their exit from the nucleus
  Evidence (PMID 10377430; in vitro, CV-1 cell): Here we show that the activation of phosphatidylinositol 3 (PI3) kinase by extracellular growth factors induces phosphorylation, nuclear export, and transcriptional inactivation of FKHR1, a member of the FKHR subclass of the forkhead family of transcription factors. Protein kinase B (PKB)/Akt, a key mediator of PI3 kinase signal transduction, phosphorylated recombinant FKHR1 in vitro at threonine-24 and serine-253. Mutants FKHR1(T24A), FKHR1(S253A), and FKHR1(T24A/S253A) were resistant to both PKB/Akt-mediated phosphorylation and PI3 kinase-stimulated nuclear export. These results indicate that phosphorylation by PKB/Akt negatively regulates FKHR1 by promoting export from the nucleus.
  Evidence (PMID 30519351; Homo sapiens, PANC-1 cell): The results showed that TNC induced the cytoplasmic translocation of pFOXO1 via regulation of AKT activation. As shown in Fig. 3C, stimulation of PANC-1 cells with exogenous TNC markedly increased the phosphorylation of AKT and FOXO1. Our study showed that pFOXO1 translocates from the nucleus to the cell cytoplasm after exogenous TNC treatment, which indicates that its transcriptional activity was inhibited.
13. AKT (protein family) down-regulates FOXO1 by relocalization.
  Evidence (PMID 18423396; Mus musculus, MEF cell): Akt1/PKBalpha was found to be the major regulator of phosphorylation and nuclear export of FoxO1, whose presence in the nucleus strongly attenuates adipocyte differentiation
14. AKT (protein family) up-regulates the activity of mTORC1 (complex) by phosphorylation.
  Evidence (PMID 19593385; Mus musculus, 3T3-L1 cell): In examining the requirements for different Akt-mediated phosphorylation sites on TSC2, we find that only TSC2 mutants lacking all five previously identified Akt sites fully block insulin-stimulated mTORC1 signaling in reconstituted Tsc2 null cells, and this mutant also inhibits adipogenesis
  Evidence (PMID 20138985; Homo sapiens, muscle, skeletal muscle, myotube): Pras40 is an insulin-regulated inhibitor of the mtorc1 protein kinase. Insulin stimulates akt/pkb-mediated phosphorylation of pras40, which prevents its inhibition of mtorc1 in cells and in vitro. Phosphorylation of pras40 on thr246 by pkb/akt facilitates efficient phosphorylation of ser183 by mtorc1.
15. AKT (protein family) up-regulates CTNNB1 by phosphorylation at Ser552 (QDTQRRTsMGGTQQQ).
  Evidence (PMID 17287208; Homo sapiens): Phosphorylation of beta-catenin by akt promotes beta-catenin transcriptional activity we have demonstrated that akt phosphorylates beta-catenin at ser552 in vitro and in vivo.
16. AKT (protein family) up-regulates the activity of CTNNB1 (indirect).
  Evidence (PMID 16293724; Homo sapiens): We show that pge2 stimulates colon cancer cell growth through its heterotrimeric guanine nucleotide-binding protein (g protein) coupled receptor, ep2, by a signaling route that involves the activation of phosphoinositide 3-kinase and the protein kinase akt by free g protein bg subunits and the direct association of the g protein as subunit with the regulator of g protein signaling (rgs) domain of axin. This leads to the inactivation and release of glycogen synthase kinase 3b from its complex with axin, thereby relieving the inhibitory phosphorylation of b-catenin and activating its signaling pathway.
17. CTNNB1 (Catenin beta-1) up-regulates the quantity of CCN4 by transcriptional regulation.
  Evidence (PMID 10716946; Rattus norvegicus, NRK-49F cell): This study identifies WISP-1 as a beta-catenin-regulated gene that can contribute to tumorigenesis. The promoter of WISP-1 was cloned and shown to be activated by both Wnt-1 and beta-catenin expression.
18. FOXO1 (Forkhead box protein O1) increases the expression of TRIM63 by transcriptional regulation (indirect).
  Evidence (PMID 21798082; Homo sapiens): Foxo factors are required for the transcriptional regulation of the ubiquitin ligases atrogin-1, also called muscle atrophy f-box (mafbx) and muscle ring finger 1 (murf1), leading to the ubiquitylation of myosin and other muscle proteins, and their degradation via the proteasome.
  Evidence (PMID 18612045; Mus musculus): Transcriptional reporter assays performed in both HepG2 and C2C12 cells demonstrate that the MuRF1 promoter is highly responsive to dexamethasone-activated glucocorticoid receptor (GR) and FoxO1 individually, while co-overexpression of GR and FoxO1 leads to a dramatic synergistic increase in reporter activity
19. FOXO1 increases the expression of FBXO32 by transcriptional regulation (indirect).
  Evidence (PMID 15109499; Mus musculus, C2C12 cell): The activity of the PI3K/AKT pathway decreases, leading to activation of Foxo transcription factors and atrogin-1 induction. IGF-1 treatment or AKT overexpression inhibits Foxo and atrogin-1 expression.
  Evidence (PMID 21798082; Homo sapiens): Foxo factors are required for the transcriptional regulation of the ubiquitin ligases atrogin-1, also called muscle atrophy f-box (mafbx) and muscle ring finger 1 (murf1), leading to the ubiquitylation of myosin and other muscle proteins, and their degradation via the proteasome.
20. mTORC1 (complex: MTOR, RPTOR, DEPTOR, AKT1S1, MLST8) up-regulates the activity of mTORC1 (complex) by phosphorylation.
  Evidence (PMID 18372248; Mus musculus, NIH-3T3 cell): We propose that after mtorc1 kinase activation by upstream regulators, pras40 is phosphorylated directly by mtor, thus contributing to the relief of pras40-mediated substrate competition. We also find that mutation of ser-221 to ala increases the inhibitory activity of pras40 toward mtorc1.
21. mTORC1 (complex) up-regulates Cell_growth (phenotype) (indirect).
  Evidence (PMID 23863160; Homo sapiens): Cellular energy and nutrient status will dictate whether mTORC1 takes over and drives cell growth or conversely whether AMPK becomes active once again to drive consecutive waves of autophagy thorough ULK1.
22. mTORC1 (complex) up-regulates the activity of RPS6K (protein family) by phosphorylation at Thr390 (DSKFTRQtPVDSPDD).
  Evidence (PMID 11914378; Homo sapiens): Thr229 phosphorylation requires prior phosphorylation of the Ser/Thr-Pro sites in the autoinhibitory domain and Thr389 in the linker domain [..]. Moreover, in vitro mTOR directly phosphorylates Ser371, and this event modulates Thr389phosphorylation by mTOR, compatible with earlier in vivo findings.
23. mTORC1 (complex) up-regulates the activity of Skeletal_muscle_differentiation (phenotype) (indirect).
  Evidence (PMID 25047835; Mus musculus, satellite cell): Knockdown (KD) of either mTORC or its subunit Raptor delayed SC activation without influencing the differentiation program.
24. CCN4 (CCN family member 4) up-regulates the activity of AKT (protein family) by phosphorylation at Ser473 (RPHFPQFsYSASGTA).
  Evidence (PMID 11782444; Rattus norvegicus): Here it is shown that WISP-1 can activate the antiapoptotic Akt/PKB signaling pathway.
25. FBXO32 (F-box only protein 32) up-regulates Muscle_atrophy (phenotype) (indirect).
  Evidence (PMID 25096180; Mus musculus): Muscle RING finger 1 (MuRF1) and muscle atrophy F-box (MAFbx)/atrogin-1 were identified more than 10 years ago as two muscle-specific E3 ubiquitin ligases that are increased transcriptionally in skeletal muscle under atrophy-inducing conditions, making them excellent markers of muscle atrophy
  Evidence (PMID 20871233; Mus musculus, skeletal muscle): Atrogin-1, but not MuRF-1, was induced at both the gene and protein level as ApcMin/+ mice aged from 3 to 6 months of age, going from a pre-cachectic to a cachectic state. Atrogin-1 mRNA and protein levels were also elevated in ApcMin/+ mice when we over-expressed IL-6 in the circulation.
  Evidence (PMID 11717410; Mus musculus, skeletal muscle): Atrogin-1 is one of the few examples of an F-box protein or Ub-protein ligase (E3) expressed in a tissue-specific manner and appears to be a critical component in the enhanced proteolysis leading to muscle atrophy in diverse diseases
26. FBXO32 up-regulates the activity of Muscle_atrophy (phenotype) (indirect).
  Evidence (PMID 25549588; Mus musculus): Muscle-specific ubiq- uitin ligases, muscle-specific RING-finger 1 (MURF1; also known as TRIM63)12 and atrogin 1 (also known as MAFBX)8, are markedly induced in almost all types of atrophy.
27. TRIM63 (E3 ubiquitin-protein ligase TRIM63) up-regulates the activity of Muscle_atrophy (phenotype) (indirect).
  Evidence (PMID 25549588; Mus musculus): Muscle-specific ubiq- uitin ligases, muscle-specific RING-finger 1 (MURF1; also known as TRIM63)12 and atrogin 1 (also known as MAFBX), are markedly induced in almost all types of atrophy.
28. RPS6K (protein family: RPS6KA5, RPS6KA4, RPS6KA3, RPS6KA2, RPS6KA1) destabilizes IRS1 by phosphorylation.
  Evidence (PMID 21798082; Homo sapiens, skeletal muscle): Negative feedback involves s6k, which inactivates irs by phosphorylation at multiple sites, thus inducing its degradation and altered cell localization.
29. RPS6K (protein family) up-regulates the activity of mTORC1 (complex) by phosphorylation.
  Evidence (PMID 15342917; Homo sapiens, HEK-293 cell): The mitogen-activated protein kinase (mapk)-activated kinase, p90 ribosomal s6 kinase (rsk) 1, was found to interact with and phosphorylate tuberin at a regulatory site, ser-1798, located at the evolutionarily conserved c terminus of tuberin. Rsk1 phosphorylation of ser-1798 inhibits the tumor suppressor function of the tuberin/hamartin complex, resulting in increased mtor signaling to s6k1
30. RPS6K (protein family) up-regulates mTORC1 (complex) by phosphorylation.
  Evidence (PMID 18722121; Homo sapiens): Ser719, ser721, and ser722 are the predominant rsk-dependent phosphorylation sites in raptor raptor phosphorylation regulates mtorc1 activity
31. RPS6K (protein family) up-regulates the activity of RPS6K (protein family) by phosphorylation at Ser221 (DHEKKAYsFCGTVEY).
  Evidence (PMID 20048145; Homo sapiens, HEK-293 cell): Herein, we demonstrate that the n-terminal kinase domain (ntk) of rsk1 is necessary for interactions with pkarialpha. Substitution of the activation loop phosphorylation site (ser-221) in the ntk with the negatively charged asp residue abrogated the association between rsk1 and pkarialpha.

Genes: AKT1, AKT1S1, AKT2, AKT3, CCN4, CTNNB1, DEPTOR, FBXO32, FOXO1, IGF1, IGF1R, IRS1, MLST8, MTOR, PIK3CA, PIK3R1, RPS6KA1, RPS6KA2, RPS6KA3, RPS6KA4, RPS6KA5, RPTOR, TRIM63